Atp1a3, Atp1a2 mouse PMID:33544780
Organism: Mus musculus
Type: Gene Ontology causal activity model

Activities:
1. activity of Atp1a2 [genetic interaction: PMID 33544780]
   occurs in: brain [PMID 33544780]
   is causally upstream of or within blood circulation [genetic interaction: PMID 33544780]
2. activity of Atp1a3 [genetic interaction: PMID 33544780]
   occurs in: brain [PMID 33544780]
   is causally upstream of or within blood circulation [genetic interaction: PMID 33544780]
3. activity of Slc23a2 [mutant phenotype: PMID 33544780]
   occurs in: brain [PMID 33544780]
   is causally upstream of or within blood circulation [mutant phenotype: PMID 33544780]
4. activity of Atp1a2 [genetic interaction: PMID 33544780]
   occurs in: brain [PMID 33544780]
   is causally upstream of or within L-ascorbic acid metabolic process [genetic interaction: PMID 33544780]
5. activity of Atp1a3 [genetic interaction: PMID 33544780]
   occurs in: brain [PMID 33544780]
   is causally upstream of or within L-ascorbic acid metabolic process [genetic interaction: PMID 33544780]
6. activity of Atp1a3 [mutant phenotype: PMID 33544780]
   occurs in: basal ganglia [PMID 33544780]
   is causally upstream of or within L-ascorbic acid metabolic process [mutant phenotype: PMID 33544780]
7. activity of Atp1a3 [mutant phenotype: PMID 33544780]
   occurs in: cerebellum [PMID 33544780]
   is causally upstream of or within L-ascorbic acid metabolic process [mutant phenotype: PMID 33544780]
8. activity of Atp1a3 [mutant phenotype: PMID 33544780]
   occurs in: basal ganglia [PMID 33544780]
   is causally upstream of or within response to stress [mutant phenotype: PMID 33544780]
9. activity of Atp1a3 [mutant phenotype: PMID 33544780]
   occurs in: basal ganglia [PMID 33544780]
   is causally upstream of or within carboxylic acid transport [mutant phenotype: PMID 33544780]
10. activity of Atp1a3 [mutant phenotype: PMID 33544780]
   occurs in: cerebellum [PMID 33544780]
   is causally upstream of or within carboxylic acid transport [mutant phenotype: PMID 33544780]

Gene products: Atp1a2, Atp1a3, Slc23a2